MNXR164774: ultra-long-chain ceramide synthase

Reaction: a sphingoid base (MNXM1364423) + an ultra-long-chain fatty acyl-CoA (MNXM744063) = CoA (MNXM727276) + an ultra-long-chain ceramide (MNXM744062)
Not balanced or not checked.
Compounds:
- a sphingoid base (MNXM1364423; metacycM:Sphingoids), C3H9NO2*, charge 1, SMILES [*][C@@H](O)[C@@H]([NH3+])CO
- an ultra-long-chain fatty acyl-CoA (MNXM744063; metacycM:Ultra-Long-Chain-Acyl-CoAs), C48H83N7O17P3S*, charge -4, SMILES [*]CCCCCCCCCCCCCCCCCCCCCCCCCCC(=O)SCCNC(=O)CCNC(=O)[C@H](O)C(C)(C)COP(=O)([O-])OP(=O)([O-])OC[C@H]1O[C@@H](N2C=NC3=C2N=CN=C3N)[C@H](O)[C@@H]1OP(=O)([O-])[O-]
- CoA (MNXM727276; chebi:57287), C21H32N7O16P3S, charge -4, SMILES CC(C)(COP(=O)([O-])OP(=O)([O-])OC[C@H]1O[C@@H](N2C=NC3=C2N=CN=C3N)[C@H](O)[C@@H]1OP(=O)([O-])[O-])[C@@H](O)C(=O)NCCC(=O)NCCS
- an ultra-long-chain ceramide (MNXM744062; metacycM:ULC-Cermaides), C30H59NO3*2, charge 0, SMILES [*]CCCCCCCCCCCCCCCCCCCCCCCCCCC(=O)N[C@@H](CO)[C@@H]([*])O
EC numbers: 2.3.1.298 (ultra-long-chain ceramide synthase)

The same reaction in each source database:
- MetaCyc RXN-20365: an ultra-long-chain fatty acyl-CoA + a sphingoid base => an ultra-long-chain ceramide + coenzyme A + H+
